# MPZL1
Organism: Homo sapiens
Protein name: Myelin protein zero-like protein 1

Receptors in cell-cell communication lists:
1. MPZL1 (Myelin protein zero-like protein 1): listed by CellChatDB v2, CellPhoneDB v5, ICELLNET v2; MPZ signalling; cell-cell contact; KEGG: hsa04514; adhesion-adhesion; PMID 35922511